Pathway: L-lysine biosynthesis via DAP pathway
Organism: Glycine max (Soybean) (Glycine hispida)

Class: Amino-acid biosynthesis

Sub-pathway: (S)-tetrahydrodipicolinate from L-aspartate
Step 3 of 4: 4-hydroxy-tetrahydrodipicolinate synthase, chloroplastic, gene DHPS1, UniProt Q42800, EC 4.3.3.7
  L-aspartate 4-semialdehyde + pyruvate = (2S,4S)-4-hydroxy-2,3,4,5-tetrahydrodipicolinate + H2O + H(+) [RHEA:34171]
  Location: Plastid, chloroplast
  Function: Catalyzes the condensation of (S)-aspartate-beta-semialdehyde [(S)-ASA] and pyruvate to 4-hydroxy-tetrahydrodipicolinate (HTPA).
